Possible Homo sapiens genes, matched automatically to the figure's text: LRP6, LRP5, CTNNB1, LDHA
Possible Mus musculus genes, matched automatically to the figure's text: Lrp6, Lrp5, Myc, Ctnnb1, Ldha

Caption: Role of WNT/beta-catenin pathway on aerobic glycolysis in gliomas. In the presence of WNT ligands (“on state”), WNT binds both Frizzled and LRP 5/6 receptors to initiate LRP phosphorylation of the Axin/APC/GSK-3beta complex. Beta-catenin phosphorylation is inhibited which prevents its degradation in the proteasome. Beta-catenin accumulates in the cytosol and then translocates to the nucleus to bind TCF-LEF co transcription factors. This induces the WNT-response gene transcription (PDK, c-Myc, cyclin D, MCT-1). Glucose itself activates the WNT pathway. MCT-1 favors lactate extrusion out of the cytosol which favors angiogenesis. WNT/beta-catenin pathway stimulates tyrosine kinase receptors (TKRs) activation. Activation of PI3K/Akt increases glucose metabolism. Akt-transformed cells protect against reactive oxygen species stress (ROS stress) by inducing HIF-1alpha, which suppresses glucose entry into the TCA cycle. HIF-1alpha induced PDK1 phosphorylates PDH, which resulting in cytosolic pyruvate being shunted into lactate through induction of LDH-A. PDK inhibits the PDH complex in mitochondria, thus pyruvate cannot be fully converted into acetyl-CoA and enter the TCA cycle. c-Myc and cyclin D also activates LDH-A which converts cytosolic pyruvate into lactate. c-Myc increases glutamine entry in the cytosol and mitochondria. c-Myc-induced glutamine enhances aspartate and nucleotide synthesis.
Paper: Thermodynamics in Gliomas: Interactions between the Canonical WNT/Beta-Catenin Pathway and PPAR Gamma. Alexandre Vallée, et al. Front Physiol. 2017;8:352. PMC5451860, F1
Pathway figure: Role of WNT/beta-catenin pathway on aerobic glycolysis in gliomas
